# Alpha-D-ribose 1-methylphosphonate 5-triphosphate diphosphatase (phnM, PA3374)

Organism: Pseudomonas aeruginosa PAO1
General function: organic phosphonate catabolic process
Specific function: Catalyzes the hydrolysis of alpha-D-ribose 1-methylphosphonate triphosphate (RPnTP) to form alpha-D-ribose 1-methylphosphonate phosphate (PRPn) and diphosphate.

## Pathways
Phosphonate and phosphinate metabolism (pae00440)

## Metabolites
alpha-D-Ribose 1-methylphosphonate 5-phosphate; alpha-D-Ribose 1-methylphosphonate 5-triphosphate; Hydrogen ion; Pyrophosphate; Water

## Gene Ontology
Function: hydrolase activity, acting on carbon-nitrogen (but not peptide) bonds; organic phosphonate catabolic process